MST28 (SGD:S000000079)
Organism: Saccharomyces cerevisiae S288C
Type: Gene Ontology causal activity model

Annotated activities:
- MST28 acts in vesicle organization [PMID 12925749]
- MST28 has no recorded molecular function [GO_REF:0000015]
Other statements:
- MST28 (located in Golgi apparatus) [PMID 12925749]
- MST28 (located in endoplasmic reticulum) [PMID 12101299]
- MST28 (located in membrane) [PMID 12925749]
- MST28 (located in plasma membrane) [PMID 12101299]